MNXR186803: reaction in the MetaNetX namespace

Reaction: 1,2-di-(9Z-octadecenoyl)-sn-glycero-3-phosphocholine + 2 FERROCYTOCHROME-B5 + O2 = 2 FERRICYTOCHROME-B5 + 1-(9Z)-octadecenoyl-2-(9Z,12Z)-octadecadienoyl-sn-glycero-3-phosphocholine + 2 H2O
Not balanced or not checked.
Compounds:
- 1,2-di-(9Z-octadecenoyl)-sn-glycero-3-phosphocholine (MNXM1364449; chebi:74669), C44H84NO8P, charge 0, SMILES CCCCCCCC/C=C\CCCCCCCC(=O)OC[C@H](COP(=O)([O-])OCC[N+](C)(C)C)OC(=O)CCCCCCC/C=C\CCCCCCCC
- FERROCYTOCHROME-B5 (MNXM726613; seedM:cpd27031), C34H30FeN4O4*, charge -2, SMILES [*][Fe-2]123N4C5=CC6=C(C=C)C(C)=C(C=C7C(C)=C(CCC(=O)[O-])C(=[N+]71)[CH+]C1=C(CCC(=O)[O-])C(C)=C(C=C4C(C=C)=C5C)N12)N63
- O2 (MNXM735438; chebi:15379), O2, charge 0, SMILES O=O
- FERRICYTOCHROME-B5 (MNXM726595; seedM:cpd27029), C34H30FeN4O4*, charge -1, SMILES [*][Fe-]123N4C5=CC6=C(C=C)C(C)=C(C=C7C(C)=C(CCC(=O)[O-])C(=[N+]71)[CH+]C1=C(CCC(=O)[O-])C(C)=C(C=C4C(C=C)=C5C)N12)N63
- 1-(9Z)-octadecenoyl-2-(9Z,12Z)-octadecadienoyl-sn-glycero-3-phosphocholine (MNXM7973; chebi:74670), C44H82NO8P, charge 0, SMILES CCCCC/C=C\C/C=C\CCCCCCCC(=O)O[C@H](COC(=O)CCCCCCC/C=C\CCCCCCCC)COP(=O)([O-])OCC[N+](C)(C)C
- H2O (WATER; mnx:WATER), H2O, charge 0, SMILES [H]O[H]

The same reaction in each source database:
- ModelSEED rxn46310: O2 + 2 H+ + 1,2-(9Z-octadecenoyl)-sn-glycero-3-phosphocholine + 2 FERROCYTOCHROME-B5 = 2 H2O + 1-(9Z-octadecenoyl)-2-(9Z,12Z-octadecadienoyl)-sn-glycero-3-phosphocholine + 2 FERRICYTOCHROME-B5
